Automatic matches of the figure's words to Homo sapiens gene names (unchecked): CTNNB1, RYK, PTK7

Caption: Many receptors modulate Wnt signalling. Frizzled proteins are considered the main Wnt receptors. The outcome of the Wnt-Frizzled interaction is determined by co-receptors. Thus, Wnt/Frizzled/LRP activates the canonical β-catenin/TCF signalling pathway, which itself can be modulated by other cell surface proteins (e.g., binding of R-spondins to LGR receptors enhances canonical Wnt signalling). The presence of PTK7 or ROR inhibits β-catenin/TCF signalling. It has been suggested that, in addition, these co-receptors promote PCP signalling. However, the underlying mechanism remains unknown. Some receptors such as Ryk are thought to function independently of Frizzled.
Paper: Off-track takes Frizzled off the canonical path. Jean-Paul Vincent, et al. EMBO J. 2011 Sep 14;30(18):3665-3666. PMC3173801, F1
Pathway figure: Many receptors modulate Wnt signalling
